A KEGG ortholog group

Functional classification
KEGG Orthology (KO) > Brite Hierarchies > Protein families: genetic information processing > Messenger RNA biogenesis
KEGG Orthology (KO) > Brite Hierarchies > Protein families: genetic information processing > Membrane trafficking
KEGG Orthology (KO) > Brite Hierarchies > Protein families: genetic information processing > Ubiquitin system
Enzymes > 2. Transferases > 2.3  Acyltransferases > 2.3.2  Aminoacyltransferases > 2.3.2.27  RING-type E3 ubiquitin transferase
Messenger RNA biogenesis > Eukaryotic type > mRNA processing factors > 3' end processing > N6-methyltransferase complex
Membrane trafficking > Endocytosis > Clathrin-mediated endocytosis > Ubiquitin E3 ligases
Ubiquitin system > Ubiquitin ligases (E3) > Single Ring-finger type E3 > Other single Ring-finger type E3

The ortholog described above: E3 ubiquitin-protein ligase Hakai
KEGG ortholog K15685
Symbol: CBLL1
EC: 2.3.2.27

Genes in model organisms
Homo sapiens (human): CBLL1
Mus musculus (house mouse): Cbll1
Drosophila melanogaster (fruit fly): Hakai
Arabidopsis thaliana (thale cress): AT5G01160
Rattus norvegicus (rat): Cbll1
Danio rerio (zebrafish): 100002706, cbll1
Oryza sativa japonica (Japanese rice): 4348994

References
Fujita Y et al. Hakai, a c-Cbl-like protein, ubiquitinates and induces endocytosis of the E-cadherin complex. Nat Cell Biol 4:222-31 (2002) doi:10.1038/ncb758
